Category: Ovarian Serous Adenocarcinoma
Organism: Homo sapiens
Source: DisGeNet, disease

Members (23):
- ALK, CAMKV, CDKL5, ERN1, FGFR2, JAK2, LRRK2, MAP2K4, MAP3K4, MARK1, MAST1, MYO3A, NEK7, NTRK1, RAF1, SLK, SNRK, STK36, TEK, TRIM24, TRPM7, TRRAP, TTN